A biochemical reaction

Equation:
3'-Phosphoadenylyl sulfate + Dermatan 4-sulfate <=> Adenosine 3',5'-bisphosphate + Dermatan 4,6-sulfate

Compounds:
3'-Phosphoadenylyl sulfate (C00053, C10H15N5O13P2S)
Adenosine 3',5'-bisphosphate (C00054, C10H15N5O10P2)
Dermatan 4-sulfate (C20908, (C14H21NO14S)n)
Dermatan 4,6-sulfate (C20909, (C14H21NO17S2)n)

Substrate-product pairs:
3'-Phosphoadenylyl sulfate / Adenosine 3',5'-bisphosphate (RC00007)
Dermatan 4-sulfate / Dermatan 4,6-sulfate (RC00134)

Name of this reaction: 3'-phospho-5'-adenylyl sulfate:[dermatan]-4-O-sulfo-N-acetyl-D-galactosamine 6-O-sulfotransferase
KEGG reaction R10868

Enzymes:
N-acetylgalactosamine 4-sulfate 6-O-sulfotransferase (EC 2.8.2.33)

Orthologs:
N-acetylgalactosamine 4-sulfate 6-O-sulfotransferase (CHST15, K08106): human CHST15

Cross-references:
RHEA: 54307
